EC 2.4.1.162: aldose beta-D-fructosyltransferase

Reaction catalysed:
- alpha-D-aldosyl(1) beta-D-fructoside + D-aldose(2) = D-aldose(1) + alpha-D-aldosyl(2) beta-D-fructoside
Class: Transferases (EC 2.-.-.-) > Glycosyltransferases (EC 2.4.-.-) > Hexosyltransferases (EC 2.4.1.-)
